Candidate Homo sapiens genes, from OCR of the figure and alias matching: THRB, AKT2, CGA, NMUR1, FSHB, AKT1, PKIG, PKIA, PKIB, PIK3CG, PRKAR2B, PIK3R3, PRKAR1A, THRA, PIK3CD, AKT3, PIK3CA, PIK3R4, CGB3, IGF1, IGF1R, PIK3CB, PIK3R5, PRKAR2A, PRKACG, PRKACA, PIK3R6, PRKAR1B, PRKACB

Caption: Proposed model of the mechanism by which GPCRs signal via PKA and PP1 to promote PI3K/AKT pathway activation. Endogenous IGF1 secreted from cells activates the IGF1R but fails to stimulate IRS1 YXXM phosphorylation, which drives PI3K activation because of the presence of Ser/Thr phosphorylations on IRS1. PKA-activated downstream GPCRs phosphorylate the PP1 regulatory subunit MYPT1 to activate PP1. Activated PP1 then dephosphorylates Ser/Thr residues on IRS1, thereby stimulating IGF1R-dependent IRS1 YXXM phosphorylation to activate the PI3K/AKT pathway. The GPCR agonists FSH or hCG, the adenylyl cyclase activator forskolin, the PKA inhibitor PKI, a CA MYPT1 mutant, the PP1 inhibitor tautomycin, and the IGF1R inhibitor NVP-AEW541 were utilized in the experiments outlined here.
Paper: G protein-coupled receptors (GPCRs) That Signal via Protein Kinase A (PKA) Cross-talk at Insulin Receptor Substrate 1 (IRS1) to Activate the phosphatidylinositol 3-kinase (PI3K)/AKT Pathway. Nathan C. Law, et al. J Biol Chem. 2016 Dec 30;291(53):27160-27169. PMC5207145, F7
Pathway figure: Proposed model of the mechanism by which GPCRs signal via PKA and PP1 to promote PI3K/AKT pathway activation
